Candidate Homo sapiens genes, from OCR of the figure and alias matching: SAT1, ODC1, MTAP, AMD1, MAT2A, TYMS, TK1

Caption: Key enzymes are bold. MTAP, Methylthioadenosine phosphorylase; SAT1, spermidine/spermine N1-acetyltransferase; MAT2A, methionine adenosyltransferase II alpha; AMD1, s-adenosylmethionine decarboxylase; ODC1, ornithine decarboxylase; TYMS, thymidylate synthase; TK1, thymidine kinase.
Paper: The essential role of methylthioadenosine phosphorylase in prostate cancer. Gaia Bistulfi, et al. Oncotarget. 2016 Mar 22;7(12):14380-14393. PMC4924722, F1
Pathway figure: The essential role of methylthioadenosine phosphorylase in prostate cancer
